Pathway figure: Integrated pathophysiological pathways
Paper: Mass spectrometry-based metabolomics in recurrent ischemic stroke: pathophysiological insights, treatment resistance, and synergistic therapies. Shiyang Liu, et al. Eur J Med Res. 2026;31(NA). PMC12860104, F1

Caption: Integrated pathophysiological pathways. Integrated metabolic pathways driving vulnerability to recurrent ischemic stroke. This schematic illustrates how dysregulation across four core metabolic domains converges to promote a pro-recurrent neurovascular environment. (Top Left) The sphingolipid rheostat shifts toward pro-inflammatory ceramide, activating PKCζ and degrading endothelial tight junctions, compromising blood–brain barrier (BBB) integrity. (Bottom Left) Arachidonic acid metabolism shifts toward pro-inflammatory leukotrienes (e.g., LTB4) and away from vasoprotective epoxyeicosatrienoic acids (EETs). (Top Right) Ischemic accumulation of mitochondrial succinate drives massive reactive oxygen species (ROS) generation upon reperfusion. (Bottom Right) Gut microbiota-derived TMA is converted hepatically to TMAO, promoting systemic vascular inflammation. Together, these pillars create a state of chronic endothelial dysfunction, persistent thrombogenicity, and metabolic fragility
